Organism: Pseudomonas aeruginosa (strain ATCC 15692 / DSM 22644 / CIP 104116 / JCM 14847 / LMG 12228 / 1C / PRS 101 / PAO1)

Sub-pathway: (R)-mevalonate from acetyl-CoA
Step 1 of 3: Acetyl-CoA acetyltransferase, gene atoB (PA2001), UniProt Q9I2A8, EC 2.3.1.9
  2 acetyl-CoA = acetoacetyl-CoA + CoA [RHEA:21036]
  Location: Cytoplasm

Pathway: (R)-mevalonate biosynthesis (metabolic intermediate biosynthesis) in Pseudomonas aeruginosa (strain ATCC 15692 / DSM 22644 / CIP 104116 / JCM 14847 / LMG 12228 / 1C / PRS 101 / PAO1).
